Effects of loss of mitochondrial ISE1 and chloroplast ISE2
Organelle–nucleus cross-talk regulates plant intercellular communication via plasmodesmata. Tessa M. Burch-Smith, et al. Proc Natl Acad Sci U S A. 2011 Dec 20;108(51):E1451-E1460. PMC3251100, F1

Effects of loss of mitochondrial ISE1 and chloroplast ISE2. (A) Gene expression analyses of A. thaliana ise1 and ise2 mutant embryos reveal that genes encoding chloroplast-localized proteins are especially affected in either mutant; genes encoding products for the light reactions of photosynthesis are almost universally repressed (shown in red; details are provided in Table S1 in the full-length text). (B) Consistent with abnormal chloroplast development, VIGS of ISE1 or ISE2 results in leaf chlorosis. The common phenotypes caused by abnormal mitochondria or chloroplasts are evidence for cross-talk between these organelles in plant cells. (C) Because ise1 or ise2 mutants exhibit increased plasmodesmata formation and increased intercellular transport, the data reveal a pathway dubbed ONPS. ONPS is likely important for producing a coordinated response to the physiological status of cells in various tissues during development and in response to environmental signals.
